MNXR203902: reaction in the MetaNetX namespace

Reaction: UDP (MNXM1102128) + 2-hydroxy S-ibuprofen-glucuronide (MNXM1560260) = UDP-alpha-D-glucuronate (MNXM1104890) + 2-hydroxyibuprofen(1-) (MNXM1368341)
Mass and charge balanced.

The same reaction in each source database:
- VMH 2HIBUP_SGLUhep: UDP-D-glucuronate + 2-hydroxy-S-ibuprofen => UDP + 2-hydroxy S-ibuprofen-glucuronide
